Meritorious integrated medical regimen for hepatic fibrosis and its complications via the systematic review and meta-analysis for Dahuang Zhechong pill-based therapy
A meritorious integrated medical regimen for hepatic fibrosis and its complications via the systematic review and meta-analysis for Dahuang Zhechong pill-based therapy. Zhen Ye, et al. Front Med (Lausanne). 2022;9:920062. PMC9616118, F9

The metabolism of Dahuang Zhechong pill (DHZCP) in treating hepatic fibrosis according to the reported studies. In the molecular mechanism diagram (the lowest picture), arrows with the same color indicate the same signaling pathway.

Text mining of the figure suggests these Homo sapiens genes: MYD88, SHH, BAMBI, SMO
